BioModels BIOMD0000000638: Bush2016 - Extended Carrousel model of GPCR-RGS

Organism: Saccharomyces cerevisiae
Publication: PMID 28034910
Annotated as: GO:0000772, GO:0001664

Bush2016 - Extended Carrousel model of GPCR-RGS
This model is described in the article:
Yeast GPCR signaling reflects the fraction of occupied receptors, not the number.
Bush A, Vasen G, Constantinou A, Dunayevich P, Patop IL, Blaustein M, Colman-Lerner A.
Mol. Syst. Biol. 2016 Dec; 12(12): 898
Abstract:
According to receptor theory, the effect of a ligand depends on the amount of agonist-receptor complex. Therefore, changes in receptor abundance should have quantitative effects. However, the response to pheromone in Saccharomyces cerevisiae is robust (unaltered) to increases or reductions in the abundance of the G-protein-coupled receptor (GPCR), Ste2, responding instead to the fraction of occupied receptor. We found experimentally that this robustness originates during G-protein activation. We developed a complete mathematical model of this step, which suggested the ability to compute fractional occupancy depends on the physical interaction between the inhibitory regulator of G-protein signaling (RGS), Sst2, and the receptor. Accordingly, replacing Sst2 by the heterologous hsRGS4, incapable of interacting with the receptor, abolished robustness. Conversely, forcing hsRGS4:Ste2 interaction restored robustness. Taken together with other results of our work, we conclude that this GPCR pathway computes fractional occupancy because ligand-bound GPCR-RGS complexes stimulate signaling while unoccupied complexes actively inhibit it. In eukaryotes, many RGSs bind to specific GPCRs, suggesting these complexes with opposing activities also detect fraction occupancy by a ratiometric measurement. Such complexes operate as push-pull devices, which we have recently described.

Compartments: PM (size 3.92) FMA:63841; cyt (size 36.4) FMA:66835

Species
- R: in PM; initial 843.878; UniProt P0CI39 STE2. Free, unoccupied receptor, uncoupled from G protein
- LR: in PM; initial 0; UniProt P0CI39 STE2; UniProt P01149 MF(ALPHA)1. Ligand bound receptor, uncoupled from G protein
- G: in PM; initial 520.918; UniProt P18851 STE4; UniProt P18852 STE18. Heterotrimeric G protein, uncoupled from receptor
- Gt: in PM; initial 0; CHEBI:17552; UniProt P18851 STE4; UniProt P18852 STE18. free GalphaGTP
- Gd: in PM; initial 0; CHEBI:17552; UniProt P18852 STE18. free GalphaGDP
- RG: in PM; initial 0; UniProt P0CI39 STE2; UniProt P18851 STE4; UniProt P18852 STE18. unoccupied receptor - heterotirmeric G protein complex
- Gbg: in PM; initial 0; UniProt P18851 STE4; UniProt P18852 STE18. free G_beta_gamma heterodimer
- LRG: in PM; initial 0; UniProt P18851 STE4; UniProt P18852 STE18; UniProt P0CI39 STE2; UniProt P01149 MF(ALPHA)1. Ligand bound receptor, coupled to heterotrimeric G protein
- LRGt: in PM; initial 0; CHEBI:15996; UniProt P0CI39 STE2; UniProt P01149 MF(ALPHA)1. Ligand bound receptor, coupled to GalphaGTP
- RGd: in PM; initial 0; CHEBI:17552; UniProt P0CI39 STE2; UniProt P18852 STE18. unoccupied receptor - GalphaGDP complex
- RGt: in PM; initial 0; CHEBI:17552; UniProt P0CI39 STE2; UniProt P18852 STE18. unoccupied receptor - GalphaGTP complex
- LRGd: in PM; initial 0; CHEBI:17552; UniProt P0CI39 STE2; UniProt P01149 MF(ALPHA)1; UniProt P18852 STE18. Ligand bound receptor, coupled to GalphaGDP
- LRrgs: in PM; initial 0; UniProt P0CI39 STE2; UniProt P01149 MF(ALPHA)1. Ligand bound receptor, uncoupled from G protein, coupled to RGS.
- LRrgsG: in PM; initial 0; UniProt P0CI39 STE2; UniProt P01149 MF(ALPHA)1. Ligand bound receptor, coupled to heterotrimeric G protein, coupled to RGS.
- LRrgsGd: in PM; initial 0; UniProt P0CI39 STE2; UniProt P01149 MF(ALPHA)1. Ligand bound receptor, coupled to GalphaGDP, coupled to RGS.
- LRrgsGt: in PM; initial 0; CHEBI:15996; UniProt P0CI39 STE2; UniProt P01149 MF(ALPHA)1; UniProt P18852 STE18. Ligand bound receptor, coupled to GalphaGTP, coupled to RGS.
- Rrgs: in PM; initial 0; UniProt P0CI39 STE2. Free, unoccupied receptor, uncoupled from G protein, coupled to RGS.
- RrgsG: in PM; initial 0; UniProt P0CI39 STE2; UniProt P18851 STE4; UniProt P18852 STE18. unoccupied receptor - heterotirmeric G protein complex. The receptor is coupled to the RGS.
- RrgsGd: in PM; initial 0; CHEBI:17552; UniProt P0CI39 STE2; UniProt P18852 STE18. unoccupied receptor - GalphaGDP complex. The receptor is coupled to the RGS.
- RrgsGt: in PM; initial 0; UniProt P0CI39 STE2; UniProt P01149 MF(ALPHA)1; UniProt P18852 STE18. unoccupied receptor - GalphaGTP complex. The receptor is coupled to the RGS.
- rgs: in cyt; initial 164.835

Reactions
1. binding_R·G (non-covalent binding): R + G <=> RG
   rate = PM * (k_on_R_G * R * G - k_off_R_G * RG)
2. binding_L·R (non-covalent binding): R <=> LR
   rate = PM * (k_on_L_R * R - k_off_L_R * LR)
3. binding_R·Gt (non-covalent binding): R + Gt <=> RGt
   rate = PM * (k_on_R_Gt * R * Gt - k_off_R_Gt * RGt)
4. binding_R·Gd (non-covalent binding): R + Gd <=> RGd
   rate = PM * (k_on_R_Gd * R * Gd - k_off_R_Gd * RGd)
5. binding_LR·G (non-covalent binding): LR + G <=> LRG
   rate = PM * (k_on_LR_G * LR * G - k_off_LR_G * LRG)
6. binding_LR·Gt (non-covalent binding): LR + Gt <=> LRGt
   rate = PM * (k_on_LR_Gt * LR * Gt - k_off_LR_Gt * LRGt)
7. binding_LR·Gd: LR + Gd <=> LRGd
   rate = PM * (k_on_LR_Gd * LR * Gd - k_off_LR_Gd * LRGd)
8. binding_L·RG (non-covalent binding): RG <=> LRG
   rate = PM * (k_on_L_RG * RG - k_off_L_RG * LRG)
9. binding_L·RGt (non-covalent binding): RGt <=> LRGt
   rate = PM * (k_on_L_RGt * RGt - k_off_L_RGt * LRGt)
10. exchange_G: G => Gt + Gbg
   rate = PM * k_Ef_G * G
11. hydrolysis_Gt: Gt => Gd
   rate = PM * k_Hf_Gt * Gt
12. association_Gd: Gd + Gbg <=> G
   rate = PM * (k_Af_Gd * Gd * Gbg - k_Ar_Gd * G)
13. exchange_RG: RG => RGt + Gbg
   rate = PM * k_Ef_RG * RG
14. exchange_LRG: LRG => LRGt + Gbg
   rate = PM * k_Ef_LRG * LRG
15. hydrolysis_RGt: RGt => RGd
   rate = PM * k_Hf_RGt * RGt
16. hydrolysis_LRGt: LRGt => LRGd
   rate = PM * k_Hf_LRGt * LRGt
17. association_RGd: RGd + Gbg <=> RG
   rate = PM * (k_Af_RGd * RGd * Gbg - k_Ar_RGd * RG)
18. association_LRGd: LRGd + Gbg <=> LRG
   rate = PM * (k_Af_LRGd * LRGd * Gbg - k_Ar_LRGd * LRG)
19. binding_L·RGd (non-covalent binding): RGd <=> LRGd
   rate = PM * (k_on_L_RGd * RGd - k_off_L_RGd * LRGd)
20. exchange_Gd: Gd => Gt
   rate = PM * k_Ef_Gd * Gd
21. exchange_RGd: RGd => RGt
   rate = PM * k_Ef_RGd * RGd
22. exchange_LRGd: LRGd => LRGt
   rate = PM * k_Ef_LRGd * LRGd
23. association_LRrgsGd: LRrgsGd + Gbg <=> LRrgsG
   rate = PM * (k_Af_LRGd * LRrgsGd * Gbg - k_Ar_LRGd * LRrgsG)
24. association_RrgsGd: RrgsGd + Gbg <=> RrgsG
   rate = PM * (k_Af_RGd * RrgsGd * Gbg - k_Ar_RGd * RrgsG)
25. binding_LRrgs·G (non-covalent binding): LRrgs + G <=> LRrgsG
   rate = PM * (k_on_LR_G * LRrgs * G - k_off_LR_G * LRrgsG)
26. binding_LRrgs·Gd (non-covalent binding): LRrgs + Gd <=> LRrgsGd
   rate = PM * (k_on_R_Gd * LRrgs * Gd - k_off_R_Gd * LRrgsGd)
27. binding_LRrgs·Gt (non-covalent binding): LRrgs + Gt <=> LRrgsGt
   rate = PM * (k_on_LR_Gt * LRrgs * Gt - k_off_LR_Gt * LRrgsGt)
28. binding_L·Rrgs (non-covalent binding): Rrgs <=> LRrgs
   rate = PM * (k_on_L_R * Rrgs - k_off_L_R * LRrgs)
29. binding_L·RrgsG (non-covalent binding): RG <=> LRG
   rate = PM * (k_on_L_RG * RG - k_off_L_RG * LRG)
30. binding_L·RrgsGd (non-covalent binding): RrgsGd <=> LRrgsGd
   rate = PM * (k_on_L_RGd * RrgsGd - k_off_L_RGd * LRrgsGd)
31. binding_L·RrgsGt: RrgsGt <=> LRrgsGt
   rate = PM * (k_on_L_RGt * RrgsGt - k_off_L_RGt * LRrgsGt)
32. binding_Rrgs·G: Rrgs + G <=> RrgsG
   rate = PM * (k_on_R_G * Rrgs * G - k_off_R_G * RrgsG)
33. binding_Rrgs·Gd (non-covalent binding): Rrgs + Gd <=> RrgsGd
   rate = PM * (k_on_R_Gd * Rrgs * Gd - k_off_R_Gd * RrgsGd)
34. binding_Rrgs·Gt (non-covalent binding): Rrgs + Gt <=> RrgsGt
   rate = PM * (k_on_R_Gt * Rrgs * Gt - k_off_R_Gt * RrgsGt)
35. exchange_LRrgsG: LRrgsG => LRrgsGt + Gbg
   rate = PM * k_Ef_LRG * LRrgsG
36. exchange_LRrgsGd: LRrgsGd => LRrgsGt
   rate = PM * k_Ef_LRGd * LRrgsGd
37. exchange_RrgsG: RrgsG => RrgsGt + Gbg
   rate = PM * k_Ef_RG * RrgsG
38. exchange_RrgsGd: RrgsGd => RrgsGt
   rate = PM * k_Ef_RGd * RrgsGd
39. binding_R·rgs (non-covalent binding): R + rgs <=> Rrgs
   rate = k_on_R_rgs * R * rgs - k_off_R_rgs * Rrgs
40. binding_LR·rgs (non-covalent binding): LR + rgs <=> LRrgs
   rate = k_on_R_rgs * LR * rgs - k_off_R_rgs * LRrgs
41. binding_RG·rgs (non-covalent binding): RG + rgs <=> RrgsG
   rate = k_on_R_rgs * RG * rgs - k_off_R_rgs * RrgsG
42. binding_LRG·rgs (non-covalent binding): LRG + rgs <=> LRrgsG
   rate = k_on_R_rgs * LRG * rgs - k_off_R_rgs * LRrgsG
43. binding_RGt·rgs (non-covalent binding): RGt + rgs <=> RrgsGt
   rate = k_on_R_rgs * RGt * rgs - k_off_R_rgs * RrgsGt
44. binding_LRGt·rgs (non-covalent binding): LRGt + rgs <=> LRrgsGt
   rate = k_on_R_rgs * LRGt * rgs - k_off_R_rgs * LRrgsGt
45. binding_RGd·rgs (non-covalent binding): RGd + rgs <=> RrgsGd
   rate = k_on_R_rgs * RGd * rgs - k_off_R_rgs * RrgsGd
46. binding_LRGd·rgs (non-covalent binding): LRGd + rgs <=> LRrgsGd
   rate = k_on_R_rgs * LRGd * rgs - k_off_R_rgs * LRrgsGd
47. hydrolysis_LRrgsGt: LRrgsGt => LRrgsGd
   rate = PM * k_Hf_LRrgsGt * LRrgsGt
48. hydrolysis_RrgsGt: RrgsGt => RrgsGd
   rate = PM * k_Hf_RrgsGt * RrgsGt

Rules and equations
- k_Ef_G = k_Ef_Gd
- k_off_LR_G = k_off_R_G
- tot_RG = RG + RGd + RGt + LRG + LRGd + LRGt + RrgsG + RrgsGd + RrgsGt + LRrgsG + LRrgsGd + LRrgsGt
- k_Af_Gd = 1.66 * 0.13
- k_Hf_LRGt = k_Hf_RGt
- k_Af_LRGd = k_Af_Gd
- k_Af_RGd = k_Af_Gd
- k_on_L_R = L * k_off_L_R / K_d_L_R
- k_off_L_RG = k_off_L_R
- k_on_L_RG = L * k_off_L_RG / (lambda * K_d_L_R)
- k_off_L_RGt = k_off_L_R
- k_on_L_RGt = L * k_off_L_RGt / (lambda_t * K_d_L_R)
- k_off_L_RGd = k_off_L_R
- k_on_L_RGd = L * k_off_L_RGd / (lambda_d * K_d_L_R)
- k_on_R_G = k_off_R_G / (K_d_R_G / 1.66)
- k_on_LR_G = k_off_LR_G / (lambda * K_d_R_G / 1.66)
- k_off_R_Gt = k_off_R_G
- k_on_R_Gt = k_off_R_Gt / (eta * K_d_R_G / 1.66)
- k_off_LR_Gt = k_off_R_G
- k_on_LR_Gt = k_off_LR_Gt / (lambda_t * eta * K_d_R_G / 1.66)
- k_off_R_Gd = k_off_R_G
- k_on_R_Gd = k_off_R_Gd / (rho * K_d_R_G / 1.66)
- k_off_LR_Gd = k_off_R_G
- k_on_LR_Gd = k_off_LR_Gd / (lambda_d * rho * K_d_R_G / 1.66)
- k_Ar_Gd = k_Af_Gd / 1.66 * K_d_Gd_Gbg
- k_Ar_RGd = k_Af_RGd / 1.66 * K_d_Gd_Gbg / rho
- k_Ar_LRGd = lambda * k_Af_LRGd / 1.66 * K_d_Gd_Gbg / (lambda_d * rho)
- tot_LR = LRG + LRGd + LRGt + LR + LRrgsG + LRrgsGd + LRrgsGt + LRrgs
- tot_G = G + LRG + RG + LRrgsG + RrgsG
- tot_Gd = Gd + LRGd + RGd + LRrgsGd + RrgsGd
- tot_Gt = Gt + LRGt + RGt + RrgsGt + LRrgsGt
- k_Ef_RGd = k_Ef_RG
- k_Ef_LRGd = k_Ef_LRG
- k_Hf_LRrgsGt = ModelValue_52
- k_on_R_rgs = ModelValue_55 / (ModelValue_54 / 1.66)
- tot_Rrgs = LRrgs + LRrgsG + LRrgsGd + LRrgsGt + Rrgs + RrgsG + RrgsGd + RrgsGt

Parameters
L = 0; K_d_L_R (K_d_L·R) = 5.6; lambda = 1; lambda_t = 1; lambda_d = 1; K_d_R_G (K_d_R·G) = 36; eta = 1; rho = 1; k_Hf_Gt = 0.002; k_Ef_RG = 0.00062; k_Ef_LRG = 1.5; k_Hf_RGt = 0.002
Rtot = 3308; Gtot = 2042; k_off_L_R (k_off_L·R) = 0.001; k_off_R_G (k_off_R·G) = 0.09; k_Ef_Gd = 0.00062; K_d_Gd_Gbg (K_d_Gd·Gbg) = 0.01; k_Hf_RrgsGt = 0.28; rgs_tot = 6000; K_d_R_rgs (K_d_R·rgs) = 328; k_off_R_rgs (k_off_R·rgs) = 3; ModelValue_54 (Initial for K_d_R·rgs) = 328; ModelValue_52 (Initial for k_Hf_RrgsGt) = 0.28
ModelValue_55 (Initial for k_off_R·rgs) = 3

Initial assignments
- R = Rtot / PM
- G = Gtot / PM
- rgs = rgs_tot / cyt
- ModelValue_54 = K_d_R_rgs
- ModelValue_52 = k_Hf_RrgsGt
- ModelValue_55 = k_off_R_rgs